# TTC28
Organism: Homo sapiens
Identifier: Q96AY4
Protein name: Tetratricopeptide repeat protein 28

Regulation collected from pathway and interaction resources:
AR (Androgen receptor) regulates transcription of TTC28 [HTRIdb; PMID 20610535]

Intercellular roles and location: intracellular, transmembrane